Organism: Homo sapiens

Regulation collected from pathway and interaction resources:
- GHRL (Appetite-regulating hormone) acts on [this gene product] [CellCall, CellTalkDB, Lit-BM-17; PMID 32103204, 18573679]
- PTGES complex acts on [this gene product] [CellChatDB, CellPhoneDB; PMID 21508345, 34949672]
- PTGES2 complex acts on [this gene product] [CellChatDB, CellPhoneDB; PMID 21508345, 34949672]
- PTGES3 complex acts on [this gene product] [CellChatDB, CellPhoneDB; PMID 21508345, 34949672]
- FOXP3 (Forkhead box protein P3) regulates transcription of [this gene product] [HTRIdb; PMID 20554955]
- 5280360 acts on [this gene product] [Guide2Pharma; PMID 10634944]
- 5280363 acts on [this gene product] [Guide2Pharma; PMID 10634944]

Intercellular roles and location: cell surface, extracellular, intracellular, plasma membrane, plasma membrane transmembrane, receptor, transmembrane

Target: PTGER3
Identifier: P43115
Protein name: Prostaglandin E2 receptor EP3 subtype